Peroxisomal protein import

Organism: Homo sapiens
Source: Reactome R-HSA-9033241

Parent pathway: Protein localization
Child pathways:
- TYSND1 cleaves peroxisomal proteins

Peroxisomes are small cellular organelles that are bounded by a single membrane and contain variable compositions of proteins depending on cell type. Peroxisomes function in oxidation of fatty acids, detoxification of glyoxylate, and synthesis of plasmalogens, glycerophospholipids containing an alcohol with a vinyl-ether bond (reviewed in Lohdi and Semenkovich 2014). All of the approximately 46 proteins contained in peroxisomal matrix are imported from the cytosol by a unique mechanism that does not require the imported proteins to be unfolded as they cross the membrane (Walton et al. 1995, reviewed in Ma et al. 2011, Fujiki et al. 2014, Baker et al. 2016, Dias et al 2016, Emmanoulidis et al. 2016, Erdmann 2016, Francisco et al. 2017). The incompletely characterized process appears to involve the transport of the proteins through a variably sized pore in the membrane comprising at least PEX5 and PEX14 (inferred from the yeast homologs in Meinecke et al. 2010, the yeast pore is reviewed in Meinecke et al. 2016). Oligomeric proteins are also observed to cross the peroxisomal membrane (Otera and Fujiki 2012) but their transport appears to be less efficient than monomeric proteins (Freitas et al. 2011, inferred from mouse homologs in Freitas et al. 2015, reviewed in Dias et al. 2016).
In the cytosol, receptor proteins, PEX5 and PEX7, bind to specific sequence motifs in cargo proteins (Dodt et al. 1995, Wiemer et al. 1995, Braverman et al. 1997). The long and short isoforms of PEX5 (PEX5L and PEX5S) bind peroxisome targeting sequence 1 (PTS1, originally identified in firefly luciferase by Gould et al. 1989) found on most peroxisomal matrix proteins; PEX7 binds PTS2 (originally identified in rat 3-ketoacyl-CoA thiolase by Swinkels et al. 1991) found on 3 imported proteins thus far in humans. The long isoform of PEX5, PEX5L, then binds the PEX7:cargo protein complex (Braverman et al. 1998, Otera et al. 2000). PEX5S,L bound to a cargo protein or PEX5L bound to PEX7:cargo protein then interacts with a complex comprising PEX13, PEX14, PEX2, PEX10, and PEX12 at the peroxisomal membrane (Gould et al. 1996, Fransen et al. 1998, inferred from rat homologs in Reguenga et al. 2001).
The ensuing step in which the cargo protein is translocated across the membrane is not completely understood. During translocation, PEX5 and PEX7 become inserted into the membrane (Wiemer et al. 1995, Dodt et al. 1995, Oliveira et al. 2003) and expose a portion of their polypeptide chains to the organellar matrix (Rodrigues et al. 2015). One current model envisages PEX5 as a plunger that inserts into a transmembrane barrel formed by PEX14, PEX13, PEX2, PEX10, and PEX12 (the Docking-Translocation Module) (Francisco et al. 2017).
After delivering cargo to the matrix, PEX5 and PEX7 are recycled back to the cytosol by a process requiring mono-ubiquitination of PEX5 and ATP hydrolysis (Imanaka et al. 1987, Thoms and Erdmann 2006, Carvalho et al. 2007). PEX7 is not ubiquitinated but its recycling requires PEX5 mono-ubiquitination. A subcomplex of the Docking-Translocation Module comprising the RING-finger proteins PEX2, PEX10, and PEX12 conjugates a single ubiquitin to a cysteine residue of PEX5 (Carvalho et al. 2007, reviewed in Platta et al. 2016). The mono-ubiquitinated PEX5 and associated PEX7 are then extracted by the exportomer complex consisting of PEX1, PEX6, PEX26, and ZFAND6 (inferred from rat homologs in Miyata et al. 2012). PEX1 and PEX6 are members of the ATPases Associated with diverse cellular Activities (AAA) family, a group of proteins that use the energy of ATP hydrolysis to remodel molecular complexes. PEX1 and PEX6 form a hetero-hexameric ring, best described as a trimer of PEX1/PEX6 dimers (inferred from yeast in Platta et al. 2005, yeast homologs reviewed in Schwerter et al. 2017). Data on the yeast PEX1:PEX6 complex suggest that these ATPases use a substrate-threading mechanism to disrupt protein-protein interactions (Gardner et al. 2018). PEX7 is also then returned to the cytosol (Rodrigues et al. 2014). Once in the cytosol, ubiquitinated PEX5 is enzymatically deubiquitinated by USP9X and may also be non-enzymatically deubiquitinated by nucleophilic attack of the thioester bond between ubiquitin and the cysteine residue of PEX5 by small metabolites such as glutathione (Grou et al. 2012).
Defects in peroxisomal import cause human diseases: Zellweger syndrome, neonatal adrenoleukodystrophy, infantile Refsum disease and rhizomelic chondrodysplasia punctata types 1 and 5 (Barøy et al. 2015, reviewed in Nagotu et al. 2012, Braverman et al. 2013, Wanders 2014, Fujiki 2016, Waterham et al. 2016).
References, PMID: 23798008, 11397814, 27284042, 26220973, 20154681, 26497277, 8858165, 28787099, 26450166, 9668159, 16007078, 26611709, 7579687, 24865970, 21464226, 7719337, 22747494, 3693402, 25177298, 26138649, 12885776, 9653144, 22617146, 1680677, 26851075, 27941306, 17726030, 24508507, 27977397, 17028012, 21976670, 9090381, 10767286, 25854684, 21980954, 26408939, 2654139, 22371489, 29321502, 26367801

Steps in order:

Reaction 1: PEX7 binds cargo proteins containing PTS2
Cytosolic PEX7 binds peroxisome targeting signal 2 (PTS2), a sequence of nine amino acid residues functionally identified in 3 human peroxisomal matrix proteins (Braverman et al. 1997, Motley et al. 1997, Purdue et al. 1997, Braverman et al. 2000, Ghys et al. 2002, Motley et al. 2002, Kunze et al. 2011, Kunze et al. 2015). According to molecular modeling, the PTS2 consensus sequence binds a groove in PEX7 (Kunze et al. 2011). Mutations in PEX7 cause rhizomelic chondrodysplasia punctata type 1 (Braverman et al. 1997, Motley et al. 1997, Purdue et al. 1997).
Inputs: PEX7 + Cargo proteins containing PTS2
Outputs: PEX7:Cargo proteins
Takes place in: cytosol
Where:
  Cargo proteins containing PTS2 = any of ACAA1(1-424), AGPS(1-658), PHYH(1-338)
  PEX7:Cargo proteins = complex of PEX7, Cargo proteins containing PTS2
References, PMID: 25538232, 9090383, 9090381, 22057399, 11781871, 9090382, 11931631, 10673331
Followed by: step 2

Reaction 2: PEX5L binds PEX7:Cargo protein
The long isoform of PEX5, PEX5L, binds PEX7 that is already bound to a PTS2-containing cargo protein (Braverman et al. 1998, Dodt et al. 2001, Kunze et al. 2015, Rodrigues et al. 2015). The binding of PEX5L to PEX7 increases the affinity of PEX7 for cargo protein (Kunze et al. 2015). Mutations affecting the additional sequence present only in the long isoform of PEX5 cause rhizomelic chondrodysplasia punctata type 5 (Baroy et al. 2015).
Inputs: PEX7:Cargo proteins + PEX5 isoform L
Outputs: PEX5L:PEX7:Cargo protein
Takes place in: cytosol
Where:
  PEX5L:PEX7:Cargo protein = complex of PEX7:Cargo proteins, PEX5 isoform L
References, PMID: 25538232, 26138649, 11546814, 26220973, 9668159
Followed by: step 3

Reaction 3: PEX5L:PEX7:Cargo binds PEX13:PEX14:PEX2:PEX10:PEX12 (Docking and Translocation Module)
PEX5L bound to PEX7:Cargo interacts with the peroxisomal membrane complex PEX13:PEX14:PEX2:PEX10:PEX12 (the Docking-Translocation Complex) thus bringing PEX7 and its cargo to dock at the peroxisomal membrane (Gould et al. 1996, Fransen et al. 1998, Will et al. 1999, Dodt et al. 2001, Rodrigues et al. 2014, Rodrigues et al. 2015, also inferred from hamster and rat homologues).
Inputs: DTM complex [peroxisomal membrane] + PEX5L:PEX7:Cargo protein [cytosol]
Outputs: PEX5L:PEX7:Cargo:PEX13:PEX14:PEX2:PEX10:PEX12 [peroxisomal membrane]
Where:
  DTM complex = complex of PEX2:PEX10:PEX12, PEX13:PEX14
  PEX2:PEX10:PEX12 = complex of PEX2, PEX10, PEX12
  PEX13:PEX14 = complex of PEX13, PEX14
  PEX5L:PEX7:Cargo:PEX13:PEX14:PEX2:PEX10:PEX12 = complex of DTM complex, PEX5L:PEX7:Cargo protein
References, PMID: 8858165, 26138649, 11546814, 10022913, 9653144, 24865970
Followed by: step 4

Reaction 4: Cargo of PEX5L:PEX7 translocates from the cytosol to the peroxisomal matrix
The cargo protein bound to PEX7 is released from PEX7 into the peroxisomal matrix in a reaction that does not require ATP (Purdue et al. 1997, Dodt et al. 2001, Rodrigues et al. 2014, Rodrigues et al. 2015). PEX7 may also be released into the matrix (inferred from yeast in Nair et al. 2004), however later research indicates that PEX7 remains with PEX5L in the peroxisomal membrane (Rodrigues et al. 2015) apparently in a proteinaceous cavity (Dias et al. 2017). Mutations in PEX5 cause defects in import of PTS1-containing proteins or PTS2-containing proteins or both (Eberrink et al. 2009, Barøy et al. 2015).
Inputs: PEX5L:PEX7:Cargo:PEX13:PEX14:PEX2:PEX10:PEX12 [peroxisomal membrane]
Outputs: PEX5L:PEX7:PEX13:PEX14:PEX2:PEX10:PEX12 [peroxisomal membrane] + Cargo proteins containing PTS2 [peroxisomal matrix]
Where:
  PEX5L:PEX7:PEX13:PEX14:PEX2:PEX10:PEX12 = complex of PEX7, PEX5 isoform L, PEX2:PEX10:PEX12, PEX13:PEX14
References, PMID: 9090383, 26138649, 11546814, 28765278, 15545321, 24865970, 18712838
Followed by: step 5
Leads on, in another pathway, to: TYSND1 cleaves AGPS (in TYSND1 cleaves peroxisomal proteins); TYSND1 cleaves PHYH (in TYSND1 cleaves peroxisomal proteins); TYSND1 cleaves ACAA1 (in TYSND1 cleaves peroxisomal proteins)

Reaction 5: PEX2:PEX10:PEX12 binds PEX5L (in PEX5L:PEX7:PEX13:PEX14:PEX2:PEX10:PEX12) and Ub:UBE2D1,2,3
A RING E3 ubiquitin ligase sub-complex containing PEX10, PEX12, and PEX2 ubiquitinates PEX5L. PEX10:PEX12:PEX2 is believed to bind an activated E2-ubiquitin conjugate (one of Ub:UBE2D1, Ub:UBE2D2, Ub:UBE2D3) and PEX5L in a complex that also contains PEX13 and PEX14 (Chang et al. 1999, Carvalho et al. 2007, Grou et al. 2008, Grou et al. 2009, Okumoto et al. 2011).
Inputs: Ub:UBE2D1,2,3 [cytosol] + PEX5L:PEX7:PEX13:PEX14:PEX2:PEX10:PEX12 [peroxisomal membrane]
Outputs: PEX2:PEX10:PEX12:PEX5L:Ub:UBE2D1,2,3:PEX7:PEX13:PEX14 [peroxisomal membrane]
Where:
  Ub:UBE2D1,2,3 = complex of Ub-C85-UBE2D1,2,3, ubiquitin
  Ub-C85-UBE2D1,2,3 = any of Ub-C85-UBE2D1, Ub-C85-UBE2D2, Ub-C85-UBE2D3
  Ub-C85-UBE2D1: with S-(glycyl)-L-cysteine (Cys-Gly) at 85
  Ub-C85-UBE2D2: with S-(glycyl)-L-cysteine (Cys-Gly) at 85
  Ub-C85-UBE2D3: with S-(glycyl)-L-cysteine (Cys-Gly) at 85
  ubiquitin = any of RPS27A(1-76), UBA52(1-76), UBB(1-76), UBB(77-152), UBB(153-228), UBC(1-76), UBC(77-152), UBC(153-228), UBC(229-304), UBC(305-380), UBC(381-456), UBC(457-532), UBC(533-608), UBC(609-684)
  PEX2:PEX10:PEX12:PEX5L:Ub:UBE2D1,2,3:PEX7:PEX13:PEX14 = complex of Ub:UBE2D1,2,3, PEX5L:PEX7:PEX13:PEX14:PEX2:PEX10:PEX12
References, PMID: 21554508, 10562279, 17726030, 19208625, 18359941
Followed by: step 6

Reaction 6: PEX2:PEX10:PEX12 monoubiquitinates PEX5L at cysteine-11
The RING-type E3 ubiquitin ligase sub-complex PEX2:PEX10:PEX12 catalyzes the transfer of ubiquitin from an E2-ubiquitin conjugate (one of Ub:UBE2D1, Ub:UBE2D2, or Ub:UBE2D3) to the cysteine-11 residue of the substrate PEX5L, the peroxisomal matrix protein shuttling receptor (Carvalho et al. 2007; Grou et al. 2008, Okumoto et al. 2011, Sargent et al. 2016, inferred from yeast in Dodt and Gould 1996). In contrast to PEX5, PEX7 transiently associated with the docking and translocation module (which comprises PEX14, PEX13, PEX2, PEX10, and PEX12) is not ubiquitinated. The thiol ester bond between ubiquitin and the cysteine residue of PEX5 is unusual among ubiquitin substrates, which usually have isopeptide bonds between ubiquitin and a lysine residue. Monoubiquitination of PEX5 at cysteine-11 is an integral and mandatory step in the PEX5-mediated peroxisomal protein transport pathway; in its absence, PEX5 and PEX7 cannot be extracted from the peroxisomal membrane docking-translocation machinery (the peroxisomal protein translocon), and thus transport of newly synthesized peroxisomal matrix proteins to the organelle matrix stops (Grou et al. 2009). In addition to monoubiquitinating PEX5 during peroxisomal protein import, the PEX2:PEX10:PEX12 sub-complex has also been implicated in pexophagy, a type of selective autophagy targeting peroxisomes. Pexophagy seems to be triggered mainly by ubiquitination of PEX5, which, in this case, can occur either at its cysteine-11 or lysine-209 residues, but ubiquitination of ABCD3 (also known as PMP70) and other peroxisomal membrane proteins may also be involved (Zhang et al. 2015, inferred from mouse in Nordgren et al. 2015, Sargent et al. 2016).
Inputs: PEX2:PEX10:PEX12:PEX5L:Ub:UBE2D1,2,3:PEX7:PEX13:PEX14 [peroxisomal membrane]
Outputs: PEX2:PEX10:PEX12:Ub:PEX5L:PEX7:PEX13:PEX14 [peroxisomal membrane] + UBE2D1,2,3 [cytosol]
Enzyme or catalyst: PEX2:PEX10:PEX12:PEX5L:Ub:UBE2D1,2,3:PEX7:PEX13:PEX14 [peroxisomal membrane], ubiquitin protein ligase activity (EC 2.3.2.-)
Where:
  PEX2:PEX10:PEX12:Ub:PEX5L:PEX7:PEX13:PEX14 = complex of PEX7, Ub:PEX5L, PEX2:PEX10:PEX12, PEX13:PEX14
  Ub:PEX5L = complex of Ub-C11-PEX5L, ubiquitin
  Ub-C11-PEX5L: with S-(glycyl)-L-cysteine (Cys-Gly) at 11
  UBE2D1,2,3 = any of UBE2D1, UBE2D2, UBE2D3
References, PMID: 27597759, 21554508, 26344566, 24865970, 26086376, 19208625, 8991089, 18359941
Followed by: step 7

Reaction 7: PEX2:PEX10:PEX12:Ub:PEX5L:PEX7:PEX13:PEX14 binds PEX1:PEX6:PEX26 and ZFAND6
PEX1:PEX6:PEX26 (known as the Receptor Export Module) extracts ubiquitinated PEX5L from the peroxisomal membrane Docking and Translocation Module (Tamura et al. 2006, Tamura et al. 2014). PEX1 and PEX6 are soluble proteins that form a hexameric ring bound to PEX26 in the peroxisomal membrane (Matsumoto et al. 2003, Welle et al. 2005). ZFAND6 (AWP1) probably binds to ubiquitinated PEX5 and PEX6 and acts as an export factor (Miyata et al. 2012).
Inputs: PEX1:PEX6:PEX26 [peroxisomal membrane] + PEX2:PEX10:PEX12:Ub:PEX5L:PEX7:PEX13:PEX14 [peroxisomal membrane] + ZFAND6 [cytosol]
Outputs: PEX2:PEX10:PEX12:Ub:PEX5L:PEX7:PEX13:PEX14:PEX1:PEX6:PEX26:ZFAND6 [peroxisomal membrane]
Where:
  PEX1:PEX6:PEX26 = complex of 3 PEX1, 3 PEX6, PEX26
  PEX2:PEX10:PEX12:Ub:PEX5L:PEX7:PEX13:PEX14:PEX1:PEX6:PEX26:ZFAND6 = complex of PEX1:PEX6:PEX26, PEX2:PEX10:PEX12:Ub:PEX5L:PEX7:PEX13:PEX14, ZFAND6
References, PMID: 16854980, 21980954, 12717447, 15858711, 25016021
Followed by: step 8

Reaction 8: PEX1:PEX6:PEX26:ZFAND6 dissociates Ub:PEX5L and PEX7 from PEX14:PEX13:PEX2:PEX10:PEX12 and translocates PEX5L and PEX7 from the peroxisomal membrane to the cytosol
Ubiquitinated PEX5 isoform L (Ub:PEX5L) is released from the peroxisomal membrane Docking and Translocation Module by PEX1:PEX6:PEX26 (the peroxisomal AAA ATPase complex, receptor export module) (Tamura et al. 2014, Law et al. 2017, also inferred from yeast homologs). PEX1 and PEX6 form a cytosolic hexameric ring that is anchored to the peroxisomal membrane by PEX26. Hydrolysis of ATP by PEX1 and PEX6 appears to cause a conformational change in PEX1:PEX6:PEX26 that removes Ub:PEX5L from the peroxisomal membrane and into the cytosol (reviewed in Saffert et al. 2017). ZFAND6 probably binds ubiquitinated PEX5 and PEX6 and acts as an export factor (Miyata et al. 2012). Export of PEX7 back to the cytosol requires export of PEX5L but PEX7 and PEX5L appear to be exported separately (Rodrigues et al. 2014).
Inputs: PEX2:PEX10:PEX12:Ub:PEX5L:PEX7:PEX13:PEX14:PEX1:PEX6:PEX26:ZFAND6 [peroxisomal membrane] + ATP [cytosol]
Outputs: PEX1:PEX6:PEX26 [peroxisomal membrane] + Ub:PEX5L [cytosol] + DTM complex [peroxisomal membrane] + ADP [cytosol] + PEX7 [cytosol] + ZFAND6 [cytosol]
Enzyme or catalyst: PEX2:PEX10:PEX12:Ub:PEX5L:PEX7:PEX13:PEX14:PEX1:PEX6:PEX26:ZFAND6 [peroxisomal membrane], ATPase-coupled transmembrane transporter activity (EC 7.2.2)
References, PMID: 28611990, 9539740, 21980954, 28521612, 24865970, 25016021
Followed by: step 16

Reaction 9: PEX5S,L binds cargo proteins containing PTS1
It is unclear how the long isoform of PEX5 (PEX5L) and the short isoform of PEX5 (PEX5S) are generated. A current hypothesis suggests alternative mRNA splicing. Both isoforms can bind the peroxisome targeting signal 1 (PTS1) located at the C-terminus of most of the proteins that are targeted to the peroxisomal matrix (Dodt et al. 1995, Fransen et al. 1995, Wiemer et al. 1995, Gatto et al. 2000, Brocard et al. 2003, Gatto et al. 2003, Harper et al. 2003, Ghosh and Berg 2010, Freitas et al. 2011, Okumoto et al. 2011). PTS1 typically contains Ser-Lys-Leu (SKL) at the C-terminus but substantial variation in sequences and affinities for PEX5 are observed and upstream residues can modulate binding to PEX5 (Lametschwandtner et al. 1998, Ghosh and Berg 2010, reviewed in Brocard and Hartig 2006).
A minority of peroxisomal matrix proteins contain PTS2. While the PEX5S isoform binds proteins containing PTS1, the PEX5L isoform binds either proteins containing PTS1 or PEX7 bound to proteins containing PTS2 (Braverman et al. 1998). Some proteins appear to be imported as oligomers, however this is rather inefficient as PEX5 appears to have a preference for monomeric substrates (Otera and Fujiki 2012, Freitas et al. 2011, Freitas et al. 2015, also inferred from mouse homologs). Mutations in PEX5 cause defects in peroxisomal import and comprise complementation group 2 of peroxisomal biogenesis disorders (also called Zellweger spectrum disorders) (Dodt et al. 1995, Wiemer et al. 1995). A specific mutation affecting only the PEX5L isoform is the cause of rhizomelic chondrodysplasia punctate type 5 (Barøy et al. 2015).
Inputs: Cargo proteins containing PTS1 + PEX5S,L
Outputs: PEX5S,L:Cargo protein
Takes place in: cytosol
Where:
  Cargo proteins containing PTS1 = any of ACOX1, ACOX2, ACOX3(2-700), EHHADH, HSD17B4, SCP2, ECI2(39-394), DECR2, ECH1(1-328), PECR, HACL1, AMACR, CRAT, CROT, ACOT8, ACOT2(1-483), CAT, DAO, DDO, HAO1, HAO2, SLC27A2, GNPAT, IDH1, AGXT, PIPOX, EPHX2, GSTK1(2-226), PAOX, MLYCD(40-493), HMGCL(1-325), NUDT7, IDE, LONP2(2-852), NUDT19(1-375), BAAT, DHRS4, NOS2, MPV17, ACOT4, TYSND1
  PEX5S,L = any of PEX5 isoform L, PEX5 isoform S
  PEX5S,L:Cargo protein = complex of Cargo proteins containing PTS1, PEX5S,L
References, PMID: 8824437, 22747494, 11101887, 12578380, 9653144, 26220973, 12456682, 22002062, 17007944, 9837948, 7790377, 21976670, 20178365, 25854684, 9668159, 12559034, 7719337
Followed by: step 10

Reaction 10: PEX5S,L:Cargo binds PEX13:PEX14:PEX2:PEX10:PEX12 (Docking and Translocation Module)
PEX5S or PEX5L bound to cargo proteins containing PTS1 interacts with the Docking and Translocation Module (PEX13:PEX14:PEX2:PEX10:PEX12) (Gould et al. 1996, Fransen et al. 1998, Will et al. 1999, Neufeld et al. 2009, Shiozawa et al. 2009, Freitas et al. 2011, Francisco et al. 2013, Neufeld et al. 2014, Dias et al. 2017).
Inputs: DTM complex [peroxisomal membrane] + PEX5S,L:Cargo protein [cytosol]
Outputs: PEX5S,L:Cargo:PEX13:PEX14:PEX2:PEX10:PEX12 [peroxisomal membrane]
Where:
  PEX5S,L:Cargo:PEX13:PEX14:PEX2:PEX10:PEX12 = complex of PEX5S,L:Cargo protein, DTM complex
References, PMID: 8858165, 28765278, 10022913, 9653144, 24235149, 19197237, 19584060, 23963456, 21976670
Followed by: step 11

Reaction 11: Cargo of PEX5S,L translocates from the cytosol to the peroxisomal matrix
After binding the Docking and Translocation Module comprising PEX14, PEX13, PEX2, PEX10 and PEX12 , PEX5S or PEX5L bound to a cargo protein becomes localized to the membrane (Dodt et al. 1995, Wiemer et al. 1995, Alencastre et al. 2009, Francisco et al. 2013, Dias et al. 2017). In a reaction that is not yet fully characterized, the cargo protein is released into the peroxisomal matrix while PEX5S or PEX5L remains in the membrane (Dodt et al. 1995, Wiemer et al. 1995, Alencastre et al. 2009, Franscisco et al. 2013). One model for the reaction hypothesizes that PEX13:PEX14 (associated with PEX2:PEX10:PEX12) forms a barrel in the peroxisomal membrane while PEX5S or PEX5L acts as a plunger to guide the cargo through the barrel (Dias et al. 2017, Francisco et al. 2017). Notably, the reaction does not require a source of energy such as ATP (Oliveira et al. 2003). Mutations in PEX5 cause defects in import of PTS1-containing proteins or PTS2-containing proteins or both (Eberrink et al. 2009, Barøy et al. 2015).
Inputs: PEX5S,L:Cargo:PEX13:PEX14:PEX2:PEX10:PEX12 [peroxisomal membrane]
Outputs: PEX5S,L:PEX13:PEX14:PEX2:PEX10:PEX12 [peroxisomal membrane] + Cargo proteins containing PTS1 [peroxisomal matrix]
Where:
  PEX5S,L:PEX13:PEX14:PEX2:PEX10:PEX12 = complex of PEX5S,L, PEX2:PEX10:PEX12, PEX13:PEX14
References, PMID: 12885776, 28765278, 28787099, 26220973, 23963456, 7790377, 7719337, 18712838, 19632994
Followed by: step 12
Leads on, in another pathway, to: TYSND1 cleaves SCP2 (in TYSND1 cleaves peroxisomal proteins); TYSND1 cleaves HSD17B4 (in TYSND1 cleaves peroxisomal proteins); TYSND1 cleaves TYSND1 (in TYSND1 cleaves peroxisomal proteins); TYSND1 cleaves ACOX1 (in TYSND1 cleaves peroxisomal proteins)

Reaction 12: PEX2:PEX10:PEX12 binds PEX5S,L (in PEX5S:PEX13:PEX14) and Ub:UBE2D1,2,3
A RING E3 ubiquitin ligase complex containing PEX10, PEX12, and PEX2 ubiquitinates PEX5L. The PEX2:PEX10:PEX12 complex is believed to bind an activated E2-ubiquitin conjugate (one of Ub:UBE2D1, Ub:UBE2D2, Ub:UBE2D3) and PEX5L in a complex that also contains PEX13 and PEX14 (Chang et al. 1999, Carvalho et al. 2007, Grou et al. 2008, Grou et al. 2009, Okumoto et al. 2011). The short isoform of PEX5, PEX5S, is inferred to undergo the same reaction.
Inputs: PEX5S,L:PEX13:PEX14:PEX2:PEX10:PEX12 [peroxisomal membrane] + Ub:UBE2D1,2,3 [cytosol]
Outputs: PEX2:PEX10:PEX12:PEX5S,L:Ub:UBE2D1,2,3:PEX13:PEX14 [peroxisomal membrane]
Where:
  PEX2:PEX10:PEX12:PEX5S,L:Ub:UBE2D1,2,3:PEX13:PEX14 = complex of PEX5S,L:PEX13:PEX14:PEX2:PEX10:PEX12, Ub:UBE2D1,2,3
References, PMID: 21554508, 10562279, 17726030, 19208625, 18359941
Followed by: step 13

Reaction 13: PEX2:PEX10:PEX12 monoubiquitinates PEX5S,L at cysteine-11
The RING-type E3 ubiquitin ligase sub-complex PEX2:PEX10:PEX12 catalyzes the transfer of ubiquitin from an E2-ubiquitin conjugate (one of Ub:UBE2D1, Ub:UBE2D2, or Ub:UBE2D3) to the cysteine-11 residue of the substrate PEX5L, the peroxisomal matrix protein shuttling receptor (Carvalho et al. 2007; Grou et al. 2008, Okumoto et al. 2011, Sargent et al. 2016, inferred from yeast in Dodt and Gould 1996). The thiol ester bond between ubiquitin and the cysteine residue of PEX5 is unusual among ubiquitin substrates, which usually have isopeptide bonds between ubiquitin and a lysine residue. Monoubiquitination of PEX5 at cysteine-11 is an integral and mandatory step in the PEX5-mediated peroxisomal protein transport pathway; in its absence, PEX5 cannot be extracted from the peroxisomal membrane docking/translocation machinery (the peroxisomal protein translocon), and thus transport of newly synthesized peroxisomal matrix proteins to the organelle matrix stops (Grou et al. 2009). In addition to monoubiquitinating PEX5 during peroxisomal protein import, the PEX2:PEX10:PEX12 complex has also been implicated in pexophagy, a type of selective autophagy targeting peroxisomes. Pexophagy seems to be triggered mainly by ubiquitination of PEX5, which, in this case, can occur either at its cysteine-11 or lysine-209 residues, but ubiquitination of ABCD3 (also known as PMP70) and other peroxisomal membrane proteins may also be involved (Zhang et al. 2015, inferred from mouse in Nordgren et al. 2015, Sargent et al. 2016).
Inputs: PEX2:PEX10:PEX12:PEX5S,L:Ub:UBE2D1,2,3:PEX13:PEX14 [peroxisomal membrane]
Outputs: PEX2:PEX10:PEX12:Ub:PEX5S,L:PEX13:PEX14 [peroxisomal membrane] + UBE2D1,2,3 [cytosol]
Enzyme or catalyst: PEX2:PEX10:PEX12:PEX5S,L:Ub:UBE2D1,2,3:PEX13:PEX14 [peroxisomal membrane], ubiquitin protein ligase activity (EC 2.3.2.-)
Where:
  PEX2:PEX10:PEX12:Ub:PEX5S,L:PEX13:PEX14 = complex of Ub:PEX5S,L, PEX2:PEX10:PEX12, PEX13:PEX14
  Ub:PEX5S,L = any of Ub:PEX5L, Ub:PEX5S
  Ub:PEX5S = complex of Ub-C11-PEX5S, ubiquitin
  Ub-C11-PEX5S: with S-(glycyl)-L-cysteine (Cys-Gly) at 11
References, PMID: 27597759, 21554508, 26344566, 26086376, 17726030, 19208625, 8991089, 18359941, 24662292
Followed by: step 14

Reaction 14: PEX2:PEX10:PEX12:Ub:PEX5S,L:PEX13:PEX14 binds PEX1:PEX6:PEX26 and ZFAND6
PEX1:PEX6:PEX26 (also known as the Receptor Export Module or peroxisomal AAA ATPase complex) extracts ubiquitinated PEX5S or PEX5L in the peroxisomal membrane (Tamura et al. 2006, Tamura et al. 2014). PEX1 and PEX6 are soluble proteins that form a hexameric ring bound to PEX26 in the peroxisomal membrane (Matsumoto et al. 2003, Weller et al. 2005). ZFAND6 (AWP1) probably binds to ubiquitinated PEX5 and PEX6 and acts as an export factor (Miyata et al. 2012).
Inputs: PEX2:PEX10:PEX12:Ub:PEX5S,L:PEX13:PEX14 [peroxisomal membrane] + PEX1:PEX6:PEX26 [peroxisomal membrane] + ZFAND6 [cytosol]
Outputs: PEX2:PEX10:PEX12:Ub:PEX5S,L:PEX1:PEX6:PEX26:ZFAND6 [peroxisomal membrane]
Where:
  PEX2:PEX10:PEX12:Ub:PEX5S,L:PEX1:PEX6:PEX26:ZFAND6 = complex of PEX2:PEX10:PEX12:Ub:PEX5S,L:PEX13:PEX14, PEX1:PEX6:PEX26, ZFAND6
References, PMID: 16854980, 21980954, 12717447, 15858711, 25016021
Followed by: step 15

Reaction 15: PEX1:PEX6:PEX26:ZFAND6:Ub:PEX5S,L:PEX14:PEX13:PEX2:PEX10:PEX12 dissociates yielding cytosolic Ub:PEX5S,L and membrane PEX14:PEX13:PEX2:PEX10:PEX12
Ubiquitinated PEX5 isoform S or isoform L (Ub:PEX5S,L) is released from the peroxisomal membrane and interaction with the Docking and Translocation Module by PEX1:PEX6:PEX26:ZFAND6 (the peroxisomal AAA ATPase complex, receptor export module) (Tamura et al. 2014, Law et al. 2017, also inferred from yeast homologs). PEX1 and PEX6 form a cytosolic hexameric ring that is anchored to the peroxisomal membrane by PEX26. Hydrolysis of ATP by PEX1 and PEX6 appears to cause a conformational change in PEX1:PEX6:PEX26:ZFAND6 that releases Ub:PEX5S,L from the peroxisomal membrane and into the cytosol (reviewed in Saffert et al. 2017).
Inputs: PEX2:PEX10:PEX12:Ub:PEX5S,L:PEX1:PEX6:PEX26:ZFAND6 [peroxisomal membrane] + ATP [cytosol]
Outputs: PEX1:PEX6:PEX26 [peroxisomal membrane] + DTM complex [peroxisomal membrane] + Ub:PEX5S,L [cytosol] + ADP [cytosol] + ZFAND6 [cytosol]
Enzyme or catalyst: PEX2:PEX10:PEX12:Ub:PEX5S,L:PEX1:PEX6:PEX26:ZFAND6 [peroxisomal membrane], ATPase-coupled transmembrane transporter activity (EC 7.2.2)
References, PMID: 28611990, 9539740, 21980954, 28521612, 25016021
Followed by: step 19, step 18, step 16

Reaction 16: USP9X binds Ub:PEX5L
The deubiquitinating enzyme USP9X binds ubiquitinated PEX5L (ubiquitin conjugated to the large isoform of PEX5, Ub:PEX5L) and then hydrolyzes the thioester bond between the carboxyl terminus of ubiquitin and cysteine-11 of PEX5L (Grou et al. 2012).
Inputs: Ub:PEX5L + USP9X
Outputs: USP9X:Ub:PEX5L
Takes place in: cytosol
Where:
  USP9X:Ub:PEX5L = complex of Ub:PEX5L, USP9X
References, PMID: 22371489
Followed by: step 17

Reaction 17: USP9X hydrolyzes Ub:PEX5L yielding PEX5L and Ubiquitin
The deubiquitinating enzyme USP9X hydrolyzes the thioester bond between the carboxyl terminus of ubiquitin and cysteine-11 of PEX5L (Grou et al. 2012). The thioester bond is unstable and appears to be also spontaneously (non-enzymatically) disrupted by nucleophilic attack of small metabolites such as reduced glutathione (Grou et al. 2009).
Inputs: USP9X:Ub:PEX5L + H2O
Outputs: USP9X + PEX5 isoform L + ubiquitin
Takes place in: cytosol
Enzyme or catalyst: USP9X:Ub:PEX5L, cysteine-type deubiquitinase activity (active unit: USP9X) (EC 3.4.19.12)
References, PMID: 22371489, 19208625

Reaction 18: USP9X hydrolyzes Ub:PEX5S yielding PEX5S and Ubiquitin
The deubiquitinating enzyme USP9X hydrolyzes the thioester bond between the carboxyl terminus of ubiquitin and cysteine-11 of PEX5S (inferred from the large isoform of PEX5L in Grou et al. 2012). The thioester bond is unstable and appears also to be spontaneously disrupted by nucleophilic attack of small metabolites such as reduced glutathione (Grou et al. 2009).
Inputs: USP9X:Ub:PEX5S + H2O
Outputs: PEX5 isoform S + USP9X + ubiquitin
Takes place in: cytosol
Enzyme or catalyst: USP9X:Ub:PEX5S, cysteine-type deubiquitinase activity (active unit: USP9X) (EC 3.4.19.12)
Where:
  USP9X:Ub:PEX5S = complex of Ub:PEX5S, USP9X
References, PMID: 22371489, 19208625

Reaction 19: USP9X binds Ub:PEX5S
The deubiquitinating enzyme USP9X binds cytosolic ubiquitinated PEX5S (Ub:PEX5S) and then hydrolyzes the thioester bond between the carboxyl terminus of ubiquitin and cysteine-11 of PEX5S (inferred from the large isoform of PEX5 in Grou et al. 2012).
Inputs: Ub:PEX5S + USP9X
Outputs: USP9X:Ub:PEX5S
Takes place in: cytosol
References, PMID: 22371489

Genes (sub-pathways included) (63): ACAA1, ACOT2, ACOT4, ACOT8, ACOX1, ACOX2, ACOX3, AGPS, AGXT, AMACR, BAAT, CAT, CRAT, CROT, DAO, DDO, DECR2, DHRS4, ECH1, ECI2, EHHADH, EPHX2, GNPAT, GSTK1, HACL1, HAO1, HAO2, HMGCL, HSD17B4, IDE, IDH1, LONP2, MLYCD, MPV17, NOS2, NUDT19, NUDT7, PAOX, PECR, PEX1, PEX10, PEX12, PEX13, PEX14, PEX2, PEX26, PEX5, PEX6, PEX7, PHYH, PIPOX, RPS27A, SCP2, SLC27A2, TYSND1, UBA52, UBB, UBC, UBE2D1, UBE2D2, UBE2D3, USP9X, ZFAND6